Candidate Homo sapiens genes, from OCR of the figure and alias matching: TNF, CYLD, TRADD, FADD, BID, MLKL, RIPK3, GPX4, PROC, GSDME, GSDMD, GSDMC, FES, DLAT, NCOA4

Caption: Mechanisms of various PCD. Mechanism diagram of PCD in different forms. (a) Apoptosis: The endogenous and exogenous apoptosis pathways and their cross-regulation. In the endogenous pathway, ligand binding to a cell surface receptor recruits FADD to form DISC, activating Caspase-8 and cleaving Caspase-3/7. In the exogenous pathway, pro-apoptotic proteins (Bax, Bak) trigger Cytc release from mitochondria, forming apoptosome with Apaf-1, activating Caspase-9 and cleaving Caspase-3/7. Cross-pathway regulation occurs when Caspase-8 cleaves Bid into tBid, enhancing mitochondrial signaling. (b) Necroptosis: Taking the binding of TNF-α to TNFR1 as an example, activation of TNFR1 recruits TRADD, RIPK1, and cIAP1/2 to form complex (I). If caspase-8 is inhibited, complex I dissociates, RIPK1 combines with RIPK3 to form the necrosome (complex IIb), and phosphorylation of RIPK1, RIPK3, and MLKL disrupts membrane integrity, triggering necroptosis. (c) Pyroptosis: Pathogen-associated molecular patterns (PAMPs) are recognized by pattern recognition receptors (PRRs), which recruit the adaptor protein ASC. This activates Caspase-1 (classical pathway) or Caspase-4/5/11 (non-classical pathway). The activated Caspases cleave Gasdermin D (GSDMD), forming pores in the cell membrane. These pores disrupt osmotic balance, causing pyroptosis and releasing inflammatory mediators. (d) Ferroptosis: The inhibition of System Xc− reduces cystine uptake, depletes intracellular cysteine, and blocks glutathione (GSH) synthesis, preventing lipid peroxide reduction and causing peroxide accumulation. Increased intracellular free Fe2+ generates ROS via the Fenton reaction, promoting lipid peroxidation. The FSP1-CoQ10 antioxidant axis, independent of the GPX4 pathway, eliminates lipid radicals; its dysfunction triggers ferroptosis. (e) Cuproptosis: Cu2+ accumulates excessively in cells dependent on mitochondrial respiration, it binds to lipoylated DLAT, inducing abnormal oligomerization of DLAT. This increase in insoluble DLAT levels can result in cytotoxicity and subsequently lead to cell death. Conversely, FDX1 facilitates the reduction of Cu2+ to the more toxic Cu+, which inhibits Fe-S cluster protein synthesis and ultimately induces apoptosis. (f) Autophagy: Loss of mitochondrial membrane potential (ΔΨm) causes PINK1 accumulation on the outer membrane of damaged mitochondria, activating Parkin via ubiquitin phosphorylation and recruiting it to the mitochondrial surface. Autophagy occurs through two main pathways: the ubiquitin-dependent pathway, where autophagy receptors like OPTN and NDP52 bind LC3, and the direct labeling pathway, where receptors like BNIP3, NIX, and FUNDC1 directly interact with LC3
Paper: Pharmacological mechanisms and therapeutic prospects of plant metabolites from traditional Chinese medicine in regulating programmed cell death in Alzheimer’s disease. Pengyu Pan, et al. Front Pharmacol. 2025;16(NA). PMC12504481, F2
Pathway figure: Various PCD
